V-type proton ATPase subunit F (gene ATP6V1F, UniProt Q28029, BMDBP00739)

Organism: Bos taurus
Type: enzyme
General function: Energy production and conversion
Specific function: Subunit of the peripheral V1 complex of vacuolar ATPase essential for assembly or catalytic function. V-ATPase is responsible for acidifying a variety of intracellular compartments in eukaryotic cells.

Associated metabolites:
Hydrogen